Curated chemical-gene interactions, Comparative Toxicogenomics Database
Organism: organism not stated

Effects on cell and tissue processes:
- the compound affects membrane lipid catabolic process, in Kidney (PMID 9727317)

Compound: Kanamycin (MeSH D007612)
